MNXR195463: 2-hydroxy-3-oxopropionate reductase

Reaction: NADH + H(+) + 2-hydroxy-3-oxopropanoate = (R)-glycerate + NAD(+)
Mass and charge balanced.
Compounds:
- NADH (MNXM10; chebi:57945), C21H27N7O14P2, charge -2, SMILES NC(=O)C1=CN([C@@H]2O[C@H](COP(=O)([O-])OP(=O)([O-])OC[C@H]3O[C@@H](N4C=NC5=C4N=CN=C5N)[C@H](O)[C@@H]3O)[C@@H](O)[C@H]2O)C=CC1
- H(+) (MNXM1; mnx:PROTON), H, charge 1, SMILES [H+]
- 2-hydroxy-3-oxopropanoate (MNXM475; chebi:57978), C3H3O4, charge -1, SMILES O=CC(O)C(=O)[O-]
- (R)-glycerate (MNXM1136254; chebi:16659), C3H5O4, charge -1, SMILES O=C([O-])[C@H](O)CO
- NAD(+) (MNXM8; chebi:57540), C21H26N7O14P2, charge -1, SMILES NC(=O)C1=CC=C[N+]([C@@H]2O[C@H](COP(=O)([O-])OP(=O)([O-])OC[C@H]3O[C@@H](N4C=NC5=C4N=CN=C5N)[C@H](O)[C@@H]3O)[C@@H](O)[C@H]2O)=C1
EC numbers: 1.1.1; 1.1.1.60 (2-hydroxy-3-oxopropionate reductase)

The same reaction in each source database:
- BiGG HOXPRm (2-hydroxy-3-oxopropionate reductase): H+ + Nicotinamide adenine dinucleotide - reduced + 2-Hydroxy-3-oxopropanoate = Nicotinamide adenine dinucleotide + (R)-Glycerate
- BiGG HOXPRx (2 hydroxy 3 oxopropionate reductase NAD): H+ + Nicotinamide adenine dinucleotide - reduced + 2 Hydroxy 3 oxopropanoate C3H3O4 = (R)-Glycerate + Nicotinamide adenine dinucleotide
- BiGG TRSARr (Tartronate semialdehyde reductase): (R)-Glycerate + Nicotinamide adenine dinucleotide = 2-Hydroxy-3-oxopropanoate + H+ + Nicotinamide adenine dinucleotide - reduced
- KEGG R01745 ((R)-glycerate:NAD+ oxidoreductase): D-Glycerate + NAD+ <=> 2-Hydroxy-3-oxopropanoate + NADH + H+
- Rhea 18845: (R)-glycerate + NAD(+) = 2-hydroxy-3-oxopropanoate + NADH + H(+)
- SABIO-RK 436: NAD+ + D-Glycerate = NADH + H+ + 2-Hydroxy-3-oxopropanoate
- ModelSEED rxn01280 ((R)-Glycerate:NAD+ oxidoreductase; 2-hydroxy-3-oxopropionate reductase; 2-hydroxy-3-oxopropionate reductase (NAD); R01745; tartronate semialdehyde reductase): NAD + Glycerate = NADH + H+ + Tartronate semialdehyde
- ModelSEED rxn34233 (2-hydroxy-3-oxopropionate reductase; (R)-Glycerate:NAD+ oxidoreductase; 2-hydroxy-3-oxopropionate reductase (NAD); R_HOXPRm; tartronate semialdehyde reductase): NAD + Glycerate = NADH + H+ + Tartronate semialdehyde
- VMH TRSAR: h + Nicotinamide adenine dinucleotide - reduced + 2-Hydroxy-3-oxopropanoate => Nicotinamide adenine dinucleotide + D-glycerate
- VMH TRSARr: h + Nicotinamide adenine dinucleotide - reduced + 2-Hydroxy-3-oxopropanoate => Nicotinamide adenine dinucleotide + D-glycerate
